TRNA modification in Francisella philomiragia subsp. philomiragia (strain ATCC 25017 / CCUG 19701 / FSC 153 / O#319-036)

Class: tRNA modification

Member: tRNA-cytidine(32) 2-sulfurtransferase 1, gene ttcA1 (Fphi_0057), UniProt B0TY35, EC 2.8.1.-
  cytidine(32) in tRNA + S-sulfanyl-L-cysteinyl-[cysteine desulfurase] + AH2 + ATP => 2-thiocytidine(32) in tRNA + L-cysteinyl-[cysteine desulfurase] + A + AMP + diphosphate + H(+) [RHEA:57048]
  Cofactors: Mg(2+), [4Fe-4S] cluster
  Location: Cytoplasm
  Evidence for the pathway: by sequence model
Member: tRNA-cytidine(32) 2-sulfurtransferase 2, gene ttcA2 (Fphi_1697), UniProt B0U092, EC 2.8.1.-
  cytidine(32) in tRNA + S-sulfanyl-L-cysteinyl-[cysteine desulfurase] + AH2 + ATP => 2-thiocytidine(32) in tRNA + L-cysteinyl-[cysteine desulfurase] + A + AMP + diphosphate + H(+) [RHEA:57048]
  Cofactors: Mg(2+), [4Fe-4S] cluster
  Location: Cytoplasm
  Evidence for the pathway: by sequence model
